BtcB, Cytochrome P450 (MITE MITE0000484; uniprot UPI001C7C9CCE)

Organism: Phoma betae
Cluster: betaestacin I, betaestacin II (MIBiG BGC0001528)

Reaction 1: oxidation. Converts betaestacin I to betaestacin III.
  C/C1=C/C[C@@H]2[C@H](C(C)C)CC[C@@]2(C)C/C=C(\C)CCC2[C@@H](C)CC[C@@H]12 => CC1=CC[C@]2(C)CC[C@H]([C@H](C)CO)[C@@H]2CC=C(C)[C@H]2CC[C@H](C)C2=CC1 [intermediate]
  reaction SMARTS: [#6]-[#6]1-[#6@]2-[#6](-[#6@](-[#6]-[#6]/2)/[#6])-[#6]-[#6]-[#6](-[#6])=[#6]-[#6]-[#6@@]2(\[#6])-[#6@@](-[#6@@](-[#6]-[#6]-2)\[#6](-[#6])-[#6])\[#6]-[#6]=1>>[#6]-[#6]1-[#6]-[#6]=[#6]2-[#6@](-[#6]-[#6]-[#6@]-2/[#6])/[#6](-[#6])=[#6]-[#6]/[#6@]2-[#6@](-[#6]-[#6]/[#6@]-2-[#6@@](-[#6]-[#8])/[#6])(/[#6])-[#6]-[#6]=1
  evidence: Heterologous expression; doi:10.1016/j.tetlet.2018.02.022
Reaction 2: oxidation. Converts betaestacin III to betaestacin IV.
  C/C1=C/C[C@@H]2[C@H]([C@H](C)CO)CC[C@@]2(C)C/C=C(\C)C/C=C2\[C@@H](C)CC[C@@H]12 => C/C1=C/C[C@@H]2[C@H]([C@H](C)C(=O)O)CC[C@@]2(C)C/C=C(\C)C/C=C2\[C@@H](C)CC[C@@H]12 [intermediate]
  reaction SMARTS: [#6:1]-[#6:2]1-[#6@:26]2-[#6:21](-[#6@:22](-[#6:24]-[#6:25]/2)/[#6:23])=[#6:20]-[#6:19]-[#6:17](-[#6:18])=[#6:16]-[#6:15]-[#6@@:13]2(\[#6:14])-[#6@@:5](-[#6@@:6](\[#6:11]-[#6:12]-2)-[#6@@:7](-[#6:9]-[#8:10])\[#6:8])\[#6:4]-[#6:3]=1>>[#6:1]-[#6:2]1-[#6@:26]2-[#6:21](-[#6@:22](-[#6:24]-[#6:25]/2)/[#6:23])=[#6:20]-[#6:19]-[#6:17](-[#6:18])=[#6:16]-[#6:15]-[#6@@:13]2(\[#6:14])-[#6@@:5](-[#6@@:6](\[#6:11]-[#6:12]-2)-[#6@@:7](-[#6:9](-[#8:10])=[#8])\[#6:8])\[#6:4]-[#6:3]=1
  evidence: Heterologous expression; doi:10.1016/j.tetlet.2018.02.022

References: doi:10.1016/j.tetlet.2018.02.022